MNXR117417: RXN-12213.c

Reaction: 4-hydroxylaminobenzoate + O2 = 4-nitrobenzoate + H2O
Mass and charge balanced.
Compounds:
- 4-hydroxylaminobenzoate (MNXM6886; chebi:231457), C7H6NO3, charge -1, SMILES O=C([O-])C1=CC=C(NO)C=C1
- O2 (MNXM735438; chebi:15379), O2, charge 0, SMILES O=O
- 4-nitrobenzoate (MNXM8152; chebi:142863), C7H4NO4, charge -1, SMILES O=C([O-])C1=CC=C([N+](=O)[O-])C=C1
- H2O (WATER; mnx:WATER), H2O, charge 0, SMILES [H]O[H]

The same reaction in each source database:
- MetaCyc RXN-12213: 4-hydroxylaminobenzoate + dioxygen => 4-nitrobenzoate + H2O
- ModelSEED rxn22534 (RXN-12213.c): O2 + 4-hydroxylaminobenzoate = H2O + 4-Nitrobenzoic acid
